MNXR187270: reaction in the MetaNetX namespace

Reaction: an N-methyl-L-amino acid (MNXM12400) + O2 (MNXM735438) + H2O (WATER) = formaldehyde (MNXM1364673) + L-Amino-Acids (MNXM527727) + H2O2 (MNXM732620)
Not balanced or not checked.

The same reaction in each source database:
- ModelSEED rxn47104: H2O + O2 + N-Methyl-L-amino acid = H2O2 + Formaldehyde + L-Amino-Acids
